# ITGA5
Organism: Homo sapiens
Protein name: Integrin alpha-5

Ligands in cell-cell communication lists:
ADAM15 (Disintegrin and metalloproteinase domain-containing protein 15): listed by CellTalkDB, ConnectomeDB2025, EMBRACE (via LIANA), HPMR (via LIANA), LIANA consensus, LRdb, NicheNet v1, NicheNet v2, OmniPath ligrecextra, Ramilowski 2015, Raredon 2019, connectomeDB2020, iTALK; plasma membrane ligand; literature supported; stimulation; ADAM; PMID 9914169, 9516430
COL18A1 (Collagen alpha-1(XVIII) chain): listed by CellTalkDB, Cellinker (via LIANA), ConnectomeDB2025, EMBRACE (via LIANA), LIANA consensus, LRdb, NicheNet v1, NicheNet v2, OmniPath ligrecextra, Ramilowski 2015, Raredon 2019, connectomeDB2020, iTALK; secreted ligand; literature supported; stimulation; Collagens; PMID 12682293, 11158588
ADAM17 (Disintegrin and metalloproteinase domain-containing protein 17): listed by CellTalkDB, ConnectomeDB2025, EMBRACE (via LIANA), LIANA consensus, LRdb, NicheNet v1, NicheNet v2, OmniPath ligrecextra, Ramilowski 2015, Raredon 2019, connectomeDB2020, iTALK; plasma membrane ligand; literature supported; stimulation; ADAM; PMID 14970227
ANGPT1 (Angiopoietin-1): listed by CellTalkDB, Cellinker (via LIANA), ConnectomeDB2025, EMBRACE (via LIANA), LIANA consensus, LRdb, NicheNet v1, NicheNet v2, OmniPath ligrecextra, Ramilowski 2015, connectomeDB2020, iTALK; secreted ligand; literature supported; predicted; PMID 15781448
FN1 (Fibronectin): listed by CellTalkDB, ConnectomeDB2025, EMBRACE (via LIANA), HPMR (via LIANA), LRdb, NicheNet v1, NicheNet v2, OmniPath ligrecextra, Ramilowski 2015, Raredon 2019, connectomeDB2020, iTALK; secreted ligand; literature supported; stimulation; Fibronectin; PMID 23154389, 1532572, 11423542, 10772816, 11801679, 9211865, 1694173, 36812915, 6325925, 9117344, 24658351, 19738201, 20643357, 26456826, 7681433, 25237190, 17015452, 33961781, 18480047, 17158881, 22451694, 16457822, 33962943, 27033701
VTN (Vitronectin): listed by CellTalkDB, Cellinker (via LIANA), ConnectomeDB2025, EMBRACE (via LIANA), LIANA consensus, LRdb, NicheNet v1, NicheNet v2, OmniPath ligrecextra, Ramilowski 2015, connectomeDB2020, iTALK; secreted ligand; literature supported; stimulation; PMID 11331280, 23154389
ANGPTL3 (Angiopoietin-related protein 3): listed by CellTalkDB, Cellinker (via LIANA), EMBRACE (via LIANA), LIANA consensus, LRdb, NicheNet v2, OmniPath ligrecextra, Qiao 2014, Ramilowski 2015, connectomeDB2020, iTALK; secreted ligand; literature supported; PMID 11877390
COL1A1 (Collagen alpha-1(I) chain): listed by CellTalkDB, Cellinker (via LIANA), EMBRACE (via LIANA), LIANA consensus, LRdb, NicheNet v1, NicheNet v2, OmniPath ligrecextra, Ramilowski 2015, connectomeDB2020, iTALK; secreted ligand; literature supported; predicted; stimulation; PMID 1693626, 16189514
FBN1 (Fibrillin-1): listed by CellTalkDB, Cellinker (via LIANA), ConnectomeDB2025, EMBRACE (via LIANA), LIANA consensus, LRdb, NicheNet v2, OmniPath ligrecextra, Ramilowski 2015, connectomeDB2020, iTALK; secreted ligand; literature supported; PMID 20686071, 12807887
L1CAM (Neural cell adhesion molecule L1): listed by CellTalkDB, Cellinker (via LIANA), ConnectomeDB2025, EMBRACE (via LIANA), LRdb, NicheNet v1, NicheNet v2, OmniPath ligrecextra, Ramilowski 2015, connectomeDB2020, iTALK; plasma membrane; secreted ligand; literature supported; predicted; PMID 10871287, 8557754, 9396761
SPP1 (Osteopontin): listed by CellTalkDB, ConnectomeDB2025, EMBRACE (via LIANA), LRdb, NicheNet v1, NicheNet v2, OmniPath ligrecextra, Qiao 2014, Ramilowski 2015, iTALK; literature supported; predicted; stimulation; PMID 7592829, 39721032, 16713569
TNC (Tenascin): listed by CellTalkDB, Cellinker (via LIANA), EMBRACE (via LIANA), LIANA consensus, LRdb, NicheNet v1, NicheNet v2, OmniPath ligrecextra, Ramilowski 2015, iTALK; literature supported; predicted; stimulation; PMID 9314546
ADAM23 (Disintegrin and metalloproteinase domain-containing protein 23): listed by EMBRACE (via LIANA), LIANA consensus, LRdb, NicheNet v1, NicheNet v2, OmniPath ligrecextra, Ramilowski 2015, connectomeDB2020, iTALK; plasma membrane ligand; literature supported; stimulation; PMID 10749942
FGA (Fibrinogen alpha chain): listed by CellTalkDB, ConnectomeDB2025, LIANA consensus, LRdb, NicheNet v2, OmniPath ligrecextra, Ramilowski 2015, connectomeDB2020, iTALK; secreted ligand; literature supported; PMID 15031111, 11011154
CCN2 (CCN family member 2): listed by CellTalkDB, ConnectomeDB2025, EMBRACE (via LIANA), LIANA consensus, NicheNet v2, OmniPath ligrecextra, Qiao 2014, connectomeDB2020; secreted ligand; inferred from the human pair; PMID 26198319, 32196115, 18167060, 16457822
FGB (Fibrinogen beta chain): listed by CellTalkDB, LIANA consensus, LRdb, NicheNet v2, OmniPath ligrecextra, Ramilowski 2015, connectomeDB2020, iTALK; secreted ligand; literature supported; PMID 26198319, 32196115, 15031111
FGG (Fibrinogen gamma chain): listed by CellTalkDB, LIANA consensus, LRdb, NicheNet v2, OmniPath ligrecextra, Ramilowski 2015, connectomeDB2020, iTALK; secreted ligand; literature supported; PMID 26198319, 32196115, 15031111
CCN1 (CCN family member 1): listed by CellTalkDB, Cellinker (via LIANA), EMBRACE (via LIANA), LIANA consensus, NicheNet v2, OmniPath ligrecextra, connectomeDB2020; secreted ligand; stimulation; PMID 9446626
PLAU (Urokinase-type plasminogen activator): listed by CellTalkDB, EMBRACE (via LIANA), LIANA consensus, LRdb, OmniPath ligrecextra, Ramilowski 2015, iTALK; putative; PMID 32196115
CYR61: listed by LRdb, NicheNet v1, Ramilowski 2015, Raredon 2019, iTALK; literature supported; Matrix (assorted); PMID 9446626
VEGFD (Vascular endothelial growth factor D): listed by CellTalkDB, LIANA consensus, LRdb, NicheNet v2, OmniPath ligrecextra; PMID 32196115
CCN4 (CCN family member 4): listed by ConnectomeDB2025, LIANA consensus, NicheNet v2, connectomeDB2020; secreted ligand; PMID 29330021
CD40LG (CD40 ligand): listed by ConnectomeDB2025, NicheNet v1, NicheNet v2, Qiao 2014; predicted; PMID 22461623, 33571526
COMP (Cartilage oligomeric matrix protein): listed by LIANA consensus, NicheNet v1, NicheNet v2, connectomeDB2020; secreted ligand; predicted; PMID 20033473
CTGF: listed by LRdb, NicheNet v1, Ramilowski 2015, iTALK; literature supported; predicted; growth factor; PMID 18167060
MIA (Melanoma-derived growth regulatory protein): listed by Cellinker (via LIANA), ConnectomeDB2025, LIANA consensus, NicheNet v2; PMID 16517605
PLA2G2A (Phospholipase A2, membrane associated): listed by ConnectomeDB2025, LIANA consensus, NicheNet v2, connectomeDB2020; secreted ligand; PMID 25398877
SPON2 (Spondin-2): listed by ConnectomeDB2025, LIANA consensus, NicheNet v2, connectomeDB2020; secreted ligand; PMID 29440144, 16917498
ANGPT2 (Angiopoietin-2): listed by ConnectomeDB2025, NicheNet v1, NicheNet v2; predicted; PMID 16424009
ANGPTL2 (Angiopoietin-related protein 2): listed by ConnectomeDB2025, NicheNet v2, connectomeDB2020; secreted ligand; inferred from the human pair; PMID 29074299
CXCL12 (Stromal cell-derived factor 1): listed by ConnectomeDB2025, LIANA consensus, connectomeDB2020; secreted ligand; PMID 29301984
ANGPTL4 (Angiopoietin-related protein 4): listed by ConnectomeDB2025, NicheNet v2; PMID 21841165
FIGF: listed by Ramilowski 2015, iTALK; putative; growth factor
AGGF1 (Angiogenic factor with G patch and FHA domains 1): listed by ConnectomeDB2025; PMID 34551592
CALR (Calreticulin): listed by NicheNet v1; predicted
CCN3 (CCN family member 3): listed by ConnectomeDB2025; PMID 12695522
COL4A3 (Collagen alpha-3(IV) chain): listed by ConnectomeDB2025; PMID 12682293
Calcium: listed by MetaLinksDB; metabolite binding; score 800
D-Mannose: listed by MetaLinksDB; metabolite binding; score 800
EDIL3 (EGF-like repeat and discoidin I-like domain-containing protein 3): listed by NicheNet v2
F2 (Prothrombin): listed by Qiao 2014
IL1B (Interleukin-1 beta): listed by ConnectomeDB2025; PMID 29030430
ITGB1 (Integrin beta-1): listed by NicheNet v1; predicted
MET (Hepatocyte growth factor receptor): listed by Cellinker (via LIANA)
MMP9 (Matrix metalloproteinase-9): listed by NicheNet v1; predicted
NAMPT (Nicotinamide phosphoribosyltransferase): listed by NicheNet v2
NOV: listed by Qiao 2014
PECAM1 (Platelet endothelial cell adhesion molecule): listed by NicheNet v1; predicted
TEK (Angiopoietin-1 receptor): listed by Cellinker (via LIANA)
TGFBI (Transforming growth factor-beta-induced protein ig-h3): listed by NicheNet v2
TGM2 (Protein-glutamine gamma-glutamyltransferase 2): listed by ConnectomeDB2025; inferred from the human pair; PMID 10816592
THBS4 (Thrombospondin-4): listed by ConnectomeDB2025; PMID 32567740
THY1 (Thy-1 membrane glycoprotein): listed by ConnectomeDB2025; PMID 25216363
VCAM1 (Vascular cell adhesion protein 1): listed by NicheNet v1; predicted